Spliceosome (part 2 of 2)

Organism: Homo sapiens

Subunits:
RNA-binding protein 39 (RBM39, UniProt Q14498). Transcriptional coactivator for steroid nuclear receptors ESR1/ER-alpha and ESR2/ER-beta, and JUN/AP-1 (By similarity). May be involved in pre-mRNA splicing process.
RNA-binding protein 8A (RBM8A, UniProt Q9Y5S9). Core component of the splicing-dependent multiprotein exon junction complex (EJC) deposited at splice junctions on mRNAs. The EJC is a dynamic structure consisting of core proteins and several peripheral nuclear and cytoplasmic associated factors that join the complex only transiently either during EJC assembly or during subsequent mRNA metabolism. The EJC marks the position of the exon-exon junction in the mature mRNA for the gene expression machinery and the core components remain bound to spliced mRNAs throughout all stages of mRNA metabolism thereby influencing downstream processes including nuclear mRNA export, subcellular mRNA localization, translation efficiency and nonsense-mediated mRNA decay (NMD). The MAGOH-RBM8A heterodimer inhibits the ATPase activity of EIF4A3, thereby trapping the ATP-bound EJC core onto spliced mRNA in a stable conformation. The MAGOH-RBM8A heterodimer interacts with the EJC key regulator WIBG/PYM leading to EJC disassembly in the cytoplasm and translation enhancement of EJC-bearing spliced mRNAs by recruiting them to the ribosomal 48S preinitiation complex. Its removal from cytoplasmic mRNAs requires translation initiation from EJC-bearing spliced mRNAs. Associates preferentially with mRNAs produced by splicing. Does not interact with pre-mRNAs, introns, or mRNAs produced from intronless cDNAs. Associates with both nuclear mRNAs and newly exported cytoplasmic mRNAs. The MAGOH-RBM8A heterodimer is a component of the nonsense mediated decay (NMD) pathway. Involved in the splicing modulation of BCL2L1/Bcl-X (and probably other apoptotic genes); specifically inhibits formation of proapoptotic isoforms such as Bcl-X(S); the function is different from the established EJC assembly.
RNA-binding protein with serine-rich domain 1 (RNPS1, UniProt Q15287). Part of pre- and post-splicing multiprotein mRNP complexes. Auxiliary component of the splicing-dependent multiprotein exon junction complex (EJC) deposited at splice junction on mRNAs. The EJC is a dynamic structure consisting of core proteins and several peripheral nuclear and cytoplasmic associated factors that join the complex only transiently either during EJC assembly or during subsequent mRNA metabolism. Component of the ASAP and PSAP complexes which bind RNA in a sequence-independent manner and are proposed to be recruited to the EJC prior to or during the splicing process and to regulate specific excision of introns in specific transcription subsets. The ASAP complex can inhibit RNA processing during in vitro splicing reactions. The ASAP complex promotes apoptosis and is disassembled after induction of apoptosis. Enhances the formation of the ATP-dependent A complex of the spliceosome. Involved in both constitutive splicing and, in association with SRP54 and TRA2B/SFRS10, in distinctive modulation of alternative splicing in a substrate-dependent manner. Involved in the splicing modulation of BCL2L1/Bcl-X (and probably other apoptotic genes); specifically inhibits formation of proapoptotic isoforms such as Bcl-X(S); the activity is different from the established EJC assembly and function. Participates in mRNA 3'-end cleavage. Involved in UPF2-dependent nonsense-mediated decay (NMD) of mRNAs containing premature stop codons. Also mediates increase of mRNA abundance and translational efficiency. Binds spliced mRNA 20-25 nt upstream of exon-exon junctions.
U4/U6.U5 tri-snRNP-associated protein 1 (SART1, UniProt O43290). Plays a role in mRNA splicing as a component of the U4/U6-U5 tri-snRNP, one of the building blocks of the spliceosome. May also bind to DNA.
Splicing factor 1 (SF1, UniProt Q15637). Necessary for the ATP-dependent first step of spliceosome assembly. Binds to the intron branch point sequence (BPS) 5'-UACUAAC-3' of the pre-mRNA. May act as transcription repressor.
Splicing factor 3A subunit 1 (SF3A1, UniProt Q15459). Subunit of the splicing factor SF3A required for 'A' complex assembly formed by the stable binding of U2 snRNP to the branchpoint sequence (BPS) in pre-mRNA. Sequence independent binding of SF3A/SF3B complex upstream of the branch site is essential, it may anchor U2 snRNP to the pre-mRNA. May also be involved in the assembly of the 'E' complex.
Splicing factor 3A subunit 2 (SF3A2, UniProt Q15428). Subunit of the splicing factor SF3A required for 'A' complex assembly formed by the stable binding of U2 snRNP to the branchpoint sequence (BPS) in pre-mRNA. Sequence independent binding of SF3A/SF3B complex upstream of the branch site is essential, it may anchor U2 snRNP to the pre-mRNA. May also be involved in the assembly of the 'E' complex.
Splicing factor 3A subunit 3 (SF3A3, UniProt Q12874). Subunit of the splicing factor SF3A required for 'A' complex assembly formed by the stable binding of U2 snRNP to the branchpoint sequence (BPS) in pre-mRNA. Sequence independent binding of SF3A/SF3B complex upstream of the branch site is essential, it may anchor U2 snRNP to the pre-mRNA. May also be involved in the assembly of the 'E' complex.
Splicing factor 3B subunit 1 (SF3B1, UniProt O75533). Subunit of the splicing factor SF3B required for 'A' complex assembly formed by the stable binding of U2 snRNP to the branchpoint sequence (BPS) in pre-mRNA. Sequence independent binding of SF3A/SF3B complex upstream of the branch site is essential, it may anchor U2 snRNP to the pre-mRNA. May also be involved in the assembly of the 'E' complex. Belongs also to the minor U12-dependent spliceosome, which is involved in the splicing of rare class of nuclear pre-mRNA intron.
Splicing factor 3B subunit 6 (SF3B6, UniProt Q9Y3B4). Necessary for the splicing of pre-mRNA. Directly contacts the pre-mRNA branch site adenosine for the first catalytic step of splicing. Enters the spliceosome and associates with the pre-mRNA branch site as part of the 17S U2 or, in the case of the minor spliceosome, as part of the 18S U11/U12 snRNP complex, and thus may facilitate the interaction of these snRNP with the branch sites of U2 and U12 respectively.
Splicing factor 3B subunit 2 (SF3B2, UniProt Q13435). Subunit of the splicing factor SF3B required for 'A' complex assembly formed by the stable binding of U2 snRNP to the branchpoint sequence (BPS) in pre-mRNA. Sequence independent binding of SF3A/SF3B complex upstream of the branch site is essential, it may anchor U2 snRNP to the pre-mRNA. May also be involved in the assembly of the 'E' complex. Belongs also to the minor U12-dependent spliceosome, which is involved in the splicing of rare class of nuclear pre-mRNA intron.
Splicing factor 3B subunit 3 (SF3B3, UniProt Q15393). Subunit of the splicing factor SF3B required for 'A' complex assembly formed by the stable binding of U2 snRNP to the branchpoint sequence (BPS) in pre-mRNA. Sequence independent binding of SF3A/SF3B complex upstream of the branch site is essential, it may anchor U2 snRNP to the pre-mRNA. May also be involved in the assembly of the 'E' complex. Belongs also to the minor U12-dependent spliceosome, which is involved in the splicing of rare class of nuclear pre-mRNA intron.
Splicing factor 3B subunit 4 (SF3B4, UniProt Q15427). Subunit of the splicing factor SF3B required for 'A' complex assembly formed by the stable binding of U2 snRNP to the branchpoint sequence (BPS) in pre-mRNA. Sequence independent binding of SF3A/SF3B complex upstream of the branch site is essential, it may anchor U2 snRNP to the pre-mRNA. May also be involved in the assembly of the 'E' complex. SF3B4 has been found in complex 'B' and 'C' as well. Belongs also to the minor U12-dependent spliceosome, which is involved in the splicing of rare class of nuclear pre-mRNA intron.
Serine/arginine-rich splicing factor 1 (SRSF1, UniProt Q07955). Plays a role in preventing exon skipping, ensuring the accuracy of splicing and regulating alternative splicing. Interacts with other spliceosomal components, via the RS domains, to form a bridge between the 5'- and 3'-splice site binding components, U1 snRNP and U2AF. Can stimulate binding of U1 snRNP to a 5'-splice site-containing pre-mRNA. Binds to purine-rich RNA sequences, either the octamer, 5'-RGAAGAAC-3' (r=A or G) or the decamers, AGGACAGAGC/AGGACGAAGC. Binds preferentially to the 5'-CGAGGCG-3' motif in vitro. Three copies of the octamer constitute a powerful splicing enhancer in vitro, the ASF/SF2 splicing enhancer (ASE) which can specifically activate ASE-dependent splicing. Isoform ASF-2 and isoform ASF-3 act as splicing repressors. May function as export adapter involved in mRNA nuclear export through the TAP/NXF1 pathway.
Serine/arginine-rich splicing factor 11 (SRSF11, UniProt Q05519). May function in pre-mRNA splicing.
Serine/arginine-rich splicing factor 2 (SRSF2, UniProt Q01130). Necessary for the splicing of pre-mRNA. It is required for formation of the earliest ATP-dependent splicing complex and interacts with spliceosomal components bound to both the 5'- and 3'-splice sites during spliceosome assembly. It also is required for ATP-dependent interactions of both U1 and U2 snRNPs with pre-mRNA. Interacts with other spliceosomal components, via the RS domains, to form a bridge between the 5'- and 3'-splice site binding components, U1 snRNP and U2AF. Binds to purine-rich RNA sequences, either 5'-AGSAGAGTA-3' (S=C or G) or 5'-GTTCGAGTA-3'. Can bind to beta-globin mRNA and commit it to the splicing pathway. The phosphorylated form (by SRPK2) is required for cellular apoptosis in response to cisplatin treatment.
Serine/arginine-rich splicing factor 3 (SRSF3, UniProt P84103). May be involved in RNA processing in relation with cellular proliferation and/or maturation. May function as export adapter involved in mRNA nuclear export such as of histone H2A. Binds mRNA which is thought to be transferred to the NXF1-NXT1 heterodimer for export (TAP/NXF1 pathway); enhances NXF1-NXT1 RNA-binding activity. RNA-binding is semi-sequence specific.
Serine/arginine-rich splicing factor 4 (SRSF4, UniProt Q08170). Plays a role in alternative splice site selection during pre-mRNA splicing. Represses the splicing of MAPT/Tau exon 10.
Serine/arginine-rich splicing factor 5 (SRSF5, UniProt Q13243). Plays a role in constitutive splicing and can modulate the selection of alternative splice sites.
Serine/arginine-rich splicing factor 7 (SRSF7, UniProt Q16629). Required for pre-mRNA splicing. Can also modulate alternative splicing in vitro. Represses the splicing of MAPT/Tau exon 10. May function as export adapter involved in mRNA nuclear export such as of histone H2A. Binds mRNA which is thought to be transferred to the NXF1-NXT1 heterodimer for export (TAP/NXF1 pathway); enhances NXF1-NXT1 RNA-binding activity. RNA-binding is semi-sequence specific.
Superkiller viralicidic activity 2-like 2 (SKIV2L2, UniProt P42285), EC 3.6.4.13. May be involved in pre-mRNA splicing. Associated with the RNA exosome complex and involved in the 3'processing of the 7S pre-RNA to the mature 5.8S rRNA.
Pre-mRNA-splicing factor SLU7 (SLU7, UniProt O95391). Participates in the second catalytic step of pre-mRNA splicing, when the free hydroxyl group of exon I attacks the 3'-splice site to generate spliced mRNA and the excised lariat intron. Required for holding exon 1 properly in the spliceosome and for correct AG identification when more than one possible AG exists in 3'-splicing site region. May be involved in the activation of proximal AG. Probably also involved in alternative splicing regulation.
Survival of motor neuron-related-splicing factor 30 (SMNDC1, UniProt O75940). Necessary for spliceosome assembly. Overexpression causes apoptosis.
WD40 repeat-containing protein SMU1 (SMU1, UniProt Q2TAY7)
U5 small nuclear ribonucleoprotein 200 kDa helicase (SNRNP200, UniProt O75643), EC 3.6.4.13. Putative RNA helicase involved in the second step of RNA splicing. May promote one or more conformational changes in the dynamic network of RNA-RNA interactions in the spliceosome. Appears to catalyze an ATP-dependent unwinding of U4/U6 RNA duplices.
U4/U6.U5 small nuclear ribonucleoprotein 27 kDa protein (SNRNP27, UniProt Q8WVK2). May play a role in mRNA splicing.
U5 small nuclear ribonucleoprotein 40 kDa protein (SNRNP40, UniProt Q96DI7). Component of the U5 small nuclear ribonucleoprotein (snRNP) complex. The U5 snRNP is part of the spliceosome, a multiprotein complex that catalyzes the removal of introns from pre-messenger RNAs.
U1 small nuclear ribonucleoprotein 70 kDa (SNRNP70, UniProt P08621). Component of the spliceosomal U1 snRNP, which is essential for recognition of the pre-mRNA 5' splice-site and the subsequent assembly of the spliceosome. SNRNP70 binds to the loop I region of U1-snRNA. The truncated isoforms cannot bind U1-snRNA.
U1 small nuclear ribonucleoprotein A (SNRPA, UniProt P09012). Component of the spliceosomal U1 snRNP, which is essential for recognition of the pre-mRNA 5' splice-site and the subsequent assembly of the spliceosome. U1 snRNP is the first snRNP to interact with pre-mRNA. This interaction is required for the subsequent binding of U2 snRNP and the U4/U6/U5 tri-snRNP. SNRPA binds stem loop II of U1 snRNA. In a snRNP-free form (SF-A) may be involved in coupled pre-mRNA splicing and polyadenylation process. May bind preferentially to the 5'-UGCAC-3' motif on RNAs.
U2 small nuclear ribonucleoprotein A' (SNRPA1, UniProt P09661). This protein is associated with sn-RNP U2. It helps the A' protein to bind stem loop IV of U2 snRNA.
Small nuclear ribonucleoprotein-associated proteins B and B' (SNRPB, UniProt P14678). Core component of the spliceosomal U1, U2, U4 and U5 small nuclear ribonucleoproteins (snRNPs), the building blocks of the spliceosome. Thereby, plays an important role in the splicing of cellular pre-mRNAs. Most spliceosomal snRNPs contain a common set of Sm proteins SNRPB, SNRPD1, SNRPD2, SNRPD3, SNRPE, SNRPF and SNRPG that assemble in an heptameric protein ring on the Sm site of the small nuclear RNA to form the core snRNP. As part of the U7 snRNP it is involved in histone 3'-end processing.
U2 small nuclear ribonucleoprotein B'' (SNRPB2, UniProt P08579). Involved in pre-mRNA splicing. This protein is associated with snRNP U2. It binds stem loop IV of U2 snRNA only in presence of the U2A' protein.
U1 small nuclear ribonucleoprotein C (SNRPC, UniProt P09234). Component of the spliceosomal U1 snRNP, which is essential for recognition of the pre-mRNA 5' splice-site and the subsequent assembly of the spliceosome. SNRPC/U1-C is directly involved in initial 5' splice-site recognition for both constitutive and regulated alternative splicing. The interaction with the 5' splice-site seems to precede base-pairing between the pre-mRNA and the U1 snRNA. Stimulates E complex formation by stabilizing the base pairing of the 5' end of the U1 snRNA and the 5' splice-site region.
Small nuclear ribonucleoprotein Sm D1 (SNRPD1, UniProt P62314). Core component of the spliceosomal U1, U2, U4 and U5 small nuclear ribonucleoproteins (snRNPs), the building blocks of the spliceosome. Thereby, plays an important role in the splicing of cellular pre-mRNAs. Most spliceosomal snRNPs contain a common set of Sm proteins SNRPB, SNRPD1, SNRPD2, SNRPD3, SNRPE, SNRPF and SNRPG that assemble in an heptameric protein ring on the Sm site of the small nuclear RNA to form the core snRNP. May act as a charged protein scaffold to promote snRNP assembly or strengthen snRNP-snRNP interactions through nonspecific electrostatic contacts with RNA.
Small nuclear ribonucleoprotein Sm D2 (SNRPD2, UniProt P62316). Core component of the spliceosomal U1, U2, U4 and U5 small nuclear ribonucleoproteins (snRNPs), the building blocks of the spliceosome. Thereby, plays an important role in the splicing of cellular pre-mRNAs. Most spliceosomal snRNPs contain a common set of Sm proteins SNRPB, SNRPD1, SNRPD2, SNRPD3, SNRPE, SNRPF and SNRPG that assemble in an heptameric protein ring on the Sm site of the small nuclear RNA to form the core snRNP.
Small nuclear ribonucleoprotein Sm D3 (SNRPD3, UniProt P62318). Core component of the spliceosomal U1, U2, U4 and U5 small nuclear ribonucleoproteins (snRNPs), the building blocks of the spliceosome. Thereby, plays an important role in the splicing of cellular pre-mRNAs. Most spliceosomal snRNPs contain a common set of Sm proteins SNRPB, SNRPD1, SNRPD2, SNRPD3, SNRPE, SNRPF and SNRPG that assemble in an heptameric protein ring on the Sm site of the small nuclear RNA to form the core snRNP. As part of the U7 snRNP it is involved in histone 3'-end processing.
Small nuclear ribonucleoprotein E (SNRPE, UniProt P62304). Core component of the spliceosomal U1, U2, U4 and U5 small nuclear ribonucleoproteins (snRNPs), the building blocks of the spliceosome. Thereby, plays an important role in the splicing of cellular pre-mRNAs. Most spliceosomal snRNPs contain a common set of Sm proteins SNRPB, SNRPD1, SNRPD2, SNRPD3, SNRPE, SNRPF and SNRPG that assemble in an heptameric protein ring on the Sm site of the small nuclear RNA to form the core snRNP. As part of the U7 snRNP it is involved in histone 3'-end processing. May indirectly play a role in hair development.
Small nuclear ribonucleoprotein F (SNRPF, UniProt P62306). Core component of the spliceosomal U1, U2, U4 and U5 small nuclear ribonucleoproteins (snRNPs), the building blocks of the spliceosome. Thereby, plays an important role in the splicing of cellular pre-mRNAs. Most spliceosomal snRNPs contain a common set of Sm proteins SNRPB, SNRPD1, SNRPD2, SNRPD3, SNRPE, SNRPF and SNRPG that assemble in an heptameric protein ring on the Sm site of the small nuclear RNA to form the core snRNP. As part of the U7 snRNP it is involved in histone 3'-end processing.
Small nuclear ribonucleoprotein G (SNRPG, UniProt P62308). Core component of the spliceosomal U1, U2, U4 and U5 small nuclear ribonucleoproteins (snRNPs), the building blocks of the spliceosome. Thereby, plays an important role in the splicing of cellular pre-mRNAs. Most spliceosomal snRNPs contain a common set of Sm proteins SNRPB, SNRPD1, SNRPD2, SNRPD3, SNRPE, SNRPF and SNRPG that assemble in an heptameric protein ring on the Sm site of the small nuclear RNA to form the core snRNP. Appears to function in the U7 snRNP complex that is involved in histone 3'-end processing.
SNW domain-containing protein 1 (SNW1, UniProt Q13573). Involved in transcriptional regulation. Modulates TGF-beta-mediated transcription via association with SMAD proteins, MYOD1-mediated transcription via association with PABPN1, RB1-mediated transcriptional repression, and retinoid-X receptor (RXR)- and vitamin D receptor (VDR)-dependent gene transcription in a cell line-specific manner probably involving coactivators NCOA1 and GRIP1. Is involved in NOTCH1-mediated transcriptional activation. Binds to multimerized forms of Notch intracellular domain (NICD) and is proposed to recruit transcriptional coactivators such as MAML1 to form an intermediate preactivation complex which associates with DNA-bound CBF-1/RBPJ to form a transcriptional activation complex by releasing SNW1 and redundant NOTCH1 NICD. Proposed to be involved in transcriptional activation by EBV EBNA2 of CBF-1/RBPJ-repressed promoters. Is recruited by HIV-1 Tat to Tat:P-TEFb:TAR RNA complexes and is involved in Tat transcription by recruitment of MYC, MEN1 and TRRAP to the HIV promoter. Functions as a splicing factor in pre-mRNA splicing. Is required in the specific splicing of CDKN1A pre-mRNA; the function probbaly involves the recruitment of U2AF2 to the mRNA. Is proposed to recruit PPIL1 to the spliceosome. May be involved in cyclin-D1/CCND1 mRNA stability through the SNARP complex which associates with both the 3'end of the CCND1 gene and its mRNA.
Msx2-interacting protein (SPEN, UniProt Q96T58). May serve as a nuclear matrix platform that organizes and integrates transcriptional responses. In osteoblasts, supports transcription activation: synergizes with RUNX2 to enhance FGFR2-mediated activation of the osteocalcin FGF-responsive element (OCFRE) (By similarity). Has also been shown to be an essential corepressor protein, which probably regulates different key pathways such as the Notch pathway. Negative regulator of the Notch pathway via its interaction with RBPSUH, which prevents the association between NOTCH1 and RBPSUH, and therefore suppresses the transactivation activity of Notch signaling. Blocks the differentiation of precursor B-cells into marginal zone B-cells. Probably represses transcription via the recruitment of large complexes containing histone deacetylase proteins. May bind both to DNA and RNA.
U2 snRNP-associated SURP motif-containing protein (U2SURP, UniProt O15042)
Serine/arginine repetitive matrix protein 1 (SRRM1, UniProt Q8IYB3). Part of pre- and post-splicing multiprotein mRNP complexes. Involved in numerous pre-mRNA processing events. Promotes constitutive and exonic splicing enhancer (ESE)-dependent splicing activation by bridging together sequence-specific (SR family proteins, SFRS4, SFRS5 and TRA2B/SFRS10) and basal snRNP (SNRP70 and SNRPA1) factors of the spliceosome. Stimulates mRNA 3'-end cleavage independently of the formation of an exon junction complex. Binds both pre-mRNA and spliced mRNA 20-25 nt upstream of exon-exon junctions. Binds RNA and DNA with low sequence specificity and has similar preference for either double- or single-stranded nucleic acid substrates.
Serine/arginine repetitive matrix protein 2 (SRRM2, UniProt Q9UQ35). Involved in pre-mRNA splicing. May function at or prior to the first catalytic step of splicing at the catalytic center of the spliceosome. May do so by stabilizing the catalytic center or the position of the RNA substrate (By similarity). Binds to RNA.
Serrate RNA effector molecule homolog (SRRT, UniProt Q9BXP5). Acts as a mediator between the cap-binding complex (CBC) and the primary microRNAs (miRNAs) processing machinery during cell proliferation. Contributes to the stability and delivery of capped primary miRNA transcripts to the primary miRNA processing complex containing DGCR8 and DROSHA, thereby playing a role in RNA-mediated gene silencing (RNAi) by miRNAs. Binds capped RNAs (m7GpppG-capped RNA); however interaction is probably mediated via its interaction with NCBP1/CBP80 component of the CBC complex. Involved in cell cycle progression at S phase. Does not directly confer arsenite resistance but rather modulates arsenic sensitivity. Independently of its activity on miRNAs, necessary and sufficient to promote neural stem cell self-renewal. Does so by directly binding SOX2 promoter and positively regulating its transcription (By similarity).
Serine/arginine-rich splicing factor 6 (SRSF6, UniProt Q13247). Plays a role in constitutive splicing and modulates the selection of alternative splice sites. Plays a role in the alternative splicing of MAPT/Tau exon 10. Binds to alternative exons of TNC pre-mRNA and promotes the expression of alternatively spliced TNC. Plays a role in wound healing and in the regulation of keratinocyte differentiation and proliferation via its role in alternative splicing.
Serine/arginine-rich splicing factor 9 (SRSF9, UniProt Q13242). Plays a role in constitutive splicing and can modulate the selection of alternative splice sites. Represses the splicing of MAPT/Tau exon 10.
Pre-mRNA-splicing factor SYF2 (SYF2, UniProt O95926). May be involved in pre-mRNA splicing.
Transcription elongation regulator 1 (TCERG1, UniProt O14776). Transcription factor that binds RNA polymerase II and inhibits the elongation of transcripts from target promoters. Regulates transcription elongation in a TATA box-dependent manner. Necessary for TAT-dependent activation of the human immunodeficiency virus type 1 (HIV-1) promoter.
Tuftelin-interacting protein 11 (TFIP11, UniProt Q9UBB9). Involved in pre-mRNA splicing, specifically in spliceosome disassembly during late-stage splicing events. Intron turnover seems to proceed through reactions in two lariat-intron associated complexes termed Intron Large (IL) and Intron Small (IS). In cooperation with DHX15 seems to mediate the transition of the U2, U5 and U6 snRNP-containing IL complex to the snRNP-free IS complex leading to efficient debranching and turnover of excised introns. May play a role in the differentiation of ameloblasts and odontoblasts or in the forming of the enamel extracellular matrix.
THO complex subunit 1 (THOC1, UniProt Q96FV9). Required for efficient export of polyadenylated RNA. Acts as component of the THO subcomplex of the TREX complex which is thought to couple mRNA transcription, processing and nuclear export, and which specifically associates with spliced mRNA and not with unspliced pre-mRNA. TREX is recruited to spliced mRNAs by a transcription-independent mechanism, binds to mRNA upstream of the exon-junction complex (EJC) and is recruited in a splicing- and cap-dependent manner to a region near the 5' end of the mRNA where it functions in mRNA export to the cytoplasm via the TAP/NFX1 pathway. The TREX complex is essential for the export of Kaposi's sarcoma-associated herpesvirus (KSHV) intronless mRNAs and infectious virus production. Regulates transcriptional elongation of a subset of genes. Involved in genome stability by preventing co-transcriptional R-loop formation.
THO complex subunit 2 (THOC2, UniProt Q8NI27). Required for efficient export of polyadenylated RNA and spliced mRNA. Acts as component of the THO subcomplex of the TREX complex which is thought to couple mRNA transcription, processing and nuclear export, and which specifically associates with spliced mRNA and not with unspliced pre-mRNA. TREX is recruited to spliced mRNAs by a transcription-independent mechanism, binds to mRNA upstream of the exon-junction complex (EJC) and is recruited in a splicing- and cap-dependent manner to a region near the 5' end of the mRNA where it functions in mRNA export to the cytoplasm via the TAP/NFX1 pathway. The TREX complex is essential for the export of Kaposi's sarcoma-associated herpesvirus (KSHV) intronless mRNAs and infectious virus production. THOC2 (and probably the THO complex) is involved in releasing mRNA from nuclear speckle domains. Required for NXF1 localization to the nuclear rim.
THO complex subunit 3 (THOC3, UniProt Q96J01). Required for efficient export of polyadenylated RNA and spliced mRNA. Acts as component of the THO subcomplex of the TREX complex which is thought to couple mRNA transcription, processing and nuclear export, and which specifically associates with spliced mRNA and not with unspliced pre-mRNA. TREX is recruited to spliced mRNAs by a transcription-independent mechanism, binds to mRNA upstream of the exon-junction complex (EJC) and is recruited in a splicing- and cap-dependent manner to a region near the 5' end of the mRNA where it functions in mRNA export to the cytoplasm via the TAP/NFX1 pathway. The TREX complex is essential for the export of Kaposi's sarcoma-associated herpesvirus (KSHV) intronless mRNAs and infectious virus production.
THO complex subunit 4 (ALYREF, UniProt Q86V81). Export adapter involved in nuclear export of spliced and unspliced mRNA. Binds mRNA which is thought to be transferred to the NXF1-NXT1 heterodimer for export (TAP/NFX1 pathway). Component of the TREX complex which is thought to couple mRNA transcription, processing and nuclear export, and specifically associates with spliced mRNA and not with unspliced pre-mRNA. TREX is recruited to spliced mRNAs by a transcription-independent mechanism, binds to mRNA upstream of the exon-junction complex (EJC) and is recruited in a splicing- and cap-dependent manner to a region near the 5' end of the mRNA where it functions in mRNA export to the cytoplasm. TREX recruitment occurs via an interaction between ALYREF/THOC4 and the cap-binding protein NCBP1. The TREX complex is essential for the export of Kaposi's sarcoma-associated herpesvirus (KSHV) intronless mRNAs and infectious virus production; ALYREF/THOC4 mediates the recruitment of the TREX complex to the intronless viral mRNA. Required for TREX complex assembly and for linking DDX39B to the cap-binding complex (CBC). In conjunction with THOC5 functions in NXF1-NXT1 mediated nuclear export of HSP70 mRNA; both proteins enhance the RNA binding activity of NXF1 and are required for NXF1 localization to the nuclear rim. Involved in the nuclear export of intronless mRNA; proposed to be recruited to intronless mRNA by ATP-bound DDX39B. Involved in transcription elongation and genome stability.
THO complex subunit 5 homolog (THOC5, UniProt Q13769). Acts as component of the THO subcomplex of the TREX complex which is thought to couple mRNA transcription, processing and nuclear export, and which specifically associates with spliced mRNA and not with unspliced pre-mRNA. TREX is recruited to spliced mRNAs by a transcription-independent mechanism, binds to mRNA upstream of the exon-junction complex (EJC) and is recruited in a splicing- and cap-dependent manner to a region near the 5' end of the mRNA where it functions in mRNA export to the cytoplasm via the TAP/NFX1 pathway. The TREX complex is essential for the export of Kaposi's sarcoma-associated herpesvirus (KSHV) intronless mRNAs and infectious virus production. THOC5 in conjunction with ALYREF/THOC4 functions in NXF1-NXT1 mediated nuclear export of HSP70 mRNA; both proteins enhance the RNA binding activity of NXF1 and are required for NXF1 localization to the nuclear rim. Involved in transcription elongation and genome stability. Involved in alternative polyadenylation site choice by recruiting CPSF6 to 5' region of target genes; probably mediates association of the TREX and CFIm complexes.
THO complex subunit 6 homolog (THOC6, UniProt Q86W42). Acts as component of the THO subcomplex of the TREX complex which is thought to couple mRNA transcription, processing and nuclear export, and which specifically associates with spliced mRNA and not with unspliced pre-mRNA. TREX is recruited to spliced mRNAs by a transcription-independent mechanism, binds to mRNA upstream of the exon-junction complex (EJC) and is recruited in a splicing- and cap-dependent manner to a region near the 5' end of the mRNA where it functions in mRNA export to the cytoplasm via the TAP/NFX1 pathway. The TREX complex is essential for the export of Kaposi's sarcoma-associated herpesvirus (KSHV) intronless mRNAs and infectious virus production. Plays a role in apoptosis negative control involved in brain development.
THO complex subunit 7 homolog (THOC7, UniProt Q6I9Y2). Required for efficient export of polyadenylated RNA. Acts as component of the THO subcomplex of the TREX complex which is thought to couple mRNA transcription, processing and nuclear export, and which specifically associates with spliced mRNA and not with unspliced pre-mRNA. TREX is recruited to spliced mRNAs by a transcription-independent mechanism, binds to mRNA upstream of the exon-junction complex (EJC) and is recruited in a splicing- and cap-dependent manner to a region near the 5' end of the mRNA where it functions in mRNA export to the cytoplasm via the TAP/NFX1 pathway. The TREX complex is essential for the export of Kaposi's sarcoma-associated herpesvirus (KSHV) intronless mRNAs and infectious virus production.
Transformer-2 protein homolog beta (TRA2B, UniProt P62995). Sequence-specific RNA-binding protein which participates in the control of pre-mRNA splicing. Can either activate or suppress exon inclusion. Acts additively with RBMX to promote exon 7 inclusion of the survival motor neuron SMN2. Activates the splicing of MAPT/Tau exon 10. Alters pre-mRNA splicing patterns by antagonizing the effects of splicing regulators, like RBMX. Binds to the AG-rich SE2 domain in the SMN exon 7 RNA. Binds to pre-mRNA.
Thioredoxin-like protein 4A (TXNL4A, UniProt P83876). Essential role in pre-mRNA splicing as component of the U5 snRNP and U4/U6-U5 tri-snRNP complexes that are involved in spliceosome assembly.
Splicing factor U2AF 35 kDa subunit (U2AF1, UniProt Q01081). Plays a critical role in both constitutive and enhancer-dependent splicing by mediating protein-protein interactions and protein-RNA interactions required for accurate 3'-splice site selection. Recruits U2 snRNP to the branch point. Directly mediates interactions between U2AF2 and proteins bound to the enhancers and thus may function as a bridge between U2AF2 and the enhancer complex to recruit it to the adjacent intron.
Splicing factor U2AF 65 kDa subunit (U2AF2, UniProt P26368). Necessary for the splicing of pre-mRNA. By recruiting PRPF19 and the PRP19C/Prp19 complex/NTC/Nineteen complex to the RNA polymerase II C-terminal domain (CTD), and thereby pre-mRNA, may couple transcription to splicing (PubMed:21536736). Induces cardiac troponin-T (TNNT2) pre-mRNA exon inclusion in muscle. Regulates the TNNT2 exon 5 inclusion through competition with MBNL1. Binds preferentially to a single-stranded structure within the polypyrimidine tract of TNNT2 intron 4 during spliceosome assembly. Required for the export of mRNA out of the nucleus, even if the mRNA is encoded by an intron-less gene. Represses the splicing of MAPT/Tau exon 10.
U4/U6.U5 tri-snRNP-associated protein 2 (USP39, UniProt Q53GS9). Plays a role in pre-mRNA splicing as a component of the U4/U6-U5 tri-snRNP, one of the building blocks of the spliceosome. Regulates AURKB mRNA levels, and thereby plays a role in cytokinesis and in the spindle checkpoint. Does not have ubiquitin-specific peptidase activity, but could be a competitor of ubiquitin C-terminal hydrolases (UCHs).
WW domain-binding protein 11 (WBP11, UniProt Q9Y2W2). Activates pre-mRNA splicing. May inhibit PP1 phosphatase activity.
Pre-mRNA-splicing regulator WTAP (WTAP, UniProt Q15007). Regulatory subunit of the WMM N6-methyltransferase complex, a multiprotein complex that mediates N6-methyladenosine (m6A) methylation of some adenosine residues of some mRNAs and plays a role in the efficiency of mRNA splicing and processing and mRNA stability. Required for accumulation of METTL3 and METTL14 to nuclear speckle. Acts as a mRNA splicing regulator. Regulates G2/M cell-cycle transition by binding to the 3' UTR of CCNA2, which enhances its stability. Impairs WT1 DNA-binding ability and inhibits expression of WT1 target genes.
Pre-mRNA-splicing factor SYF1 (XAB2, UniProt Q9HCS7). Involved in transcription-coupled repair (TCR), transcription and pre-mRNA splicing.
BUB3-interacting and GLEBS motif-containing protein ZNF207 (ZNF207, UniProt O43670). Kinetochore-binding protein involved in spindle-assembly checkpoint signaling by regulating mitotic chromosome alignment and mediating the stability and kinetochore loading of BUB3. Mechanisms by which BUB3 is protected are unclear: according to a first report, ZNF207/BuGZ may act by blocking ubiquitination and proteasomal degradation of BUB3 (PubMed:24462186). According to another report, the stabilization is independent of the proteasome (PubMed:24462187).